Relations of Homo sapiens MIR381 in Comparative Toxicogenomics Database, through Pathway Commons

MIR381 is affected by 2,3,7,8-tetrachlorodibenzodioxine [PMID 30096437]; Arsenic [PMID 30114287]; bisphenol F [PMID 31601247]; fulvestrant [PMID 31601247]; sodium arsenite [PMID 25879800, 34032870]; valproic acid [PMID 29154799].